Auriculine
KEGG compound C10280

Properties
  Formula: C31H45NO8
  Exact mass: 559.3145
  Mol weight: 559.69

Classification
  Phytochemical compounds > Alkaloids > Alkaloids derived from ornithine > Pyrrolizidine alkaloids

Cross-references
  CAS: 22595-00-2
  PubChem: 12466
  KNApSAcK: C00002081
  NIKKAJI: J2.772.237G
